Putative lipid kinase SH2167 (gene (GENBANK) UNNAMED PROTEIN PRODUCT; HYPOTHETICAL PROTEIN, UniProt Q4L4E9, HMDBP12147)

Organism: Staphylococcus haemolyticus JCSC1435
EC: 2.7.1.-
Specific function: May catalyze the ATP-dependent phosphorylation of lipids other than diacylglycerol (DAG).
Domains: DAGK_cat (PF00781)

Associated metabolites
Diacylglycerol

Gene Ontology
Biological process: phospholipid biosynthetic process
Molecular function: metal ion binding; ATP binding; NAD+ kinase activity

References
PMID 16237012